hanpo-GEM: ABC transporters
Organism: Ogataea polymorpha
10 reactions and 2 genes.

reaction | equation | compartment | EC | gene rule | PMID
fatty acyl-CoA transport via ABC system (C12:0) | ATP [cytoplasm] + H2O [cytoplasm] + lauroyl-CoA [cytoplasm] => ADP [cytoplasm] + H+ [cytoplasm] + lauroyl-CoA [peroxisome] + phosphate [cytoplasm] | several | - | Hanpo2_15568 and Hanpo2_94548 | 17010456
fatty acyl-CoA transport via ABC system (C14:0) | ATP [cytoplasm] + H2O [cytoplasm] + myristoyl-CoA [cytoplasm] => ADP [cytoplasm] + H+ [cytoplasm] + myristoyl-CoA [peroxisome] + phosphate [cytoplasm] | several | - | Hanpo2_15568 and Hanpo2_94548 | 17010456
fatty acyl-CoA transport via ABC system (C16:0) | ATP [cytoplasm] + H2O [cytoplasm] + palmitoyl-CoA [cytoplasm] => ADP [cytoplasm] + H+ [cytoplasm] + palmitoyl-CoA [peroxisome] + phosphate [cytoplasm] | several | - | Hanpo2_15568 and Hanpo2_94548 | 17010456
fatty acyl-CoA transport via ABC system (C16:1) | ATP [cytoplasm] + H2O [cytoplasm] + palmitoleoyl-CoA(4-) [cytoplasm] => ADP [cytoplasm] + H+ [cytoplasm] + phosphate [cytoplasm] + palmitoleoyl-CoA(4-) [peroxisome] | several | - | Hanpo2_15568 and Hanpo2_94548 | 17010456
fatty acyl-CoA transport via ABC system (C18:0) | ATP [cytoplasm] + H2O [cytoplasm] + stearoyl-CoA [cytoplasm] => ADP [cytoplasm] + H+ [cytoplasm] + phosphate [cytoplasm] + stearoyl-CoA [peroxisome] | several | - | Hanpo2_15568 and Hanpo2_94548 | 17010456
fatty acyl-CoA transport via ABC system (C18:1) | ATP [cytoplasm] + H2O [cytoplasm] + oleoyl-CoA [cytoplasm] => ADP [cytoplasm] + H+ [cytoplasm] + oleoyl-CoA [peroxisome] + phosphate [cytoplasm] | several | - | Hanpo2_15568 and Hanpo2_94548 | 17010456
fatty acyl-CoA transport via ABC system (C20:0) | ATP [cytoplasm] + H2O [cytoplasm] + icosanoyl-CoA [cytoplasm] => ADP [cytoplasm] + H+ [cytoplasm] + phosphate [cytoplasm] + icosanoyl-CoA [peroxisome] | several | - | Hanpo2_15568 and Hanpo2_94548 | 17010456
fatty acyl-CoA transport via ABC system (C22:0) | ATP [cytoplasm] + H2O [cytoplasm] + docosanoyl-CoA [cytoplasm] => ADP [cytoplasm] + H+ [cytoplasm] + phosphate [cytoplasm] + docosanoyl-CoA [peroxisome] | several | - | Hanpo2_15568 and Hanpo2_94548 | 17010456
fatty acyl-CoA transport via ABC system (C24:0) | ATP [cytoplasm] + H2O [cytoplasm] + tetracosanoyl-CoA [cytoplasm] => ADP [cytoplasm] + H+ [cytoplasm] + phosphate [cytoplasm] + tetracosanoyl-CoA [peroxisome] | several | - | Hanpo2_15568 and Hanpo2_94548 | 17010456
fatty acyl-CoA transport via ABC system (C26:0) | ATP [cytoplasm] + H2O [cytoplasm] + hexacosanoyl-CoA [cytoplasm] => ADP [cytoplasm] + H+ [cytoplasm] + hexacosanoyl-CoA [peroxisome] + phosphate [cytoplasm] | several | - | Hanpo2_15568 and Hanpo2_94548 | 17010456